opn1sw2 (ZFIN:ZDB-GENE-990604-40)
Organism: Danio rerio
Type: Gene Ontology causal activity model

Other statements:
- opn1sw2 (located in photoreceptor outer segment) [direct assay: PMID 17360570]